Caption: G-protein–coupled receptor (GPCR) signaling pathway. GPCR signaling is initiated by ligand binding that triggers a conformational change in the receptor. GPCR in the inactive state interacts with a heterotrimeric G-protein consisting of a GDP-bound Gα subunit and Gβγ subunit. Ligand binding induces the exchange of GDP with GTP and the dissociation of the Gβγ subunit, leading to a wide range of biological regulation. Depending on the subclasses of Gα, Gαs, Gαi, Gαq and Gα12, various downstream signaling molecules, such as adenylyl cyclase, protein kinase A (PKA), phospholipase Cβ (PLCβ), protein kinase C (PKC) and Rho GTPase are involved in the change of cellular physiology and the progression of diseases. The dissociated Gβγ subunit is related to desensitization and apoptosis.
Paper: Engineering therapeutic antibodies targeting G-protein–coupled receptors. Migyeong Jo, et al. Exp Mol Med. 2016 Feb;48(2):e207. PMC4892866, F1
Pathway figure: G-protein–coupled receptor (GPCR) signaling pathway
